scyllo-Inosamine (cpd00892) in ModelSEED biochemistry

formula C6H14NO5, charge 1, mass 180.0; SMILES [NH3+][C@@H]1[C@@H](O)[C@H](O)[C@@H](O)[C@H](O)[C@H]1O; InChIKey JXAOTICXQLILTC-CDRYSYESSA-O

Synonyms: 1-Amino-1-deoxy-scyllo-inositol; 1-amino-1-deoxy-scyllo-inositol; 1-azaniumyl-1-deoxy-scyllo-inositol

KEGG C01214; MetaCyc CPD-1105; ChEBI 57671

Formed in:
- L-Glutamine + 2-Inosose <=> 2-Oxoglutaramate + scyllo-Inosamine (rxn02006, EC 2.6.1.50)
- NAD + L-Glutamine + L-Inositol <=> NADH + H+ + 2-Oxoglutaramate + scyllo-Inosamine (rxn03802)
- L-Glutamine + 1-Keto-D-chiro-inositol <=> 2-Oxoglutaramate + scyllo-Inosamine (rxn17653, EC 2.6.1.50)
Consumed in:
- ATP + scyllo-Inosamine <=> ADP + H+ + 1-Amino-1-deoxy-scyllo-inositol 4-phosphate (rxn02426, EC 2.7.1.65)